clothianidin
Rattus norvegicus, Comparative Toxicogenomics Database, MeSH C480342

Clothianidin results in increased expression of mRNA:
- Abcc3, Aldh1a1, Cyp2b2, Cyp3a23-3a1, Mme (PMID 33426623)

Clothianidin results in decreased expression of mRNA:
- Cyp7a1, Eln, Ky, Megf11, Slc6a1 (PMID 33426623)

Interactions in context:
- [enilconazole co-treated with clothianidin] results in increased expression of ABCC3 mRNA (PMID 33426623)
- [thiacloprid co-treated with clothianidin] results in increased expression of ABCC3 mRNA (PMID 33426623)
- [enilconazole co-treated with clothianidin] results in increased expression of ALDH1A1 mRNA (PMID 33426623)
- [thiacloprid co-treated with clothianidin] results in increased expression of ALDH1A1 mRNA (PMID 33426623)
- clothianidin inhibits the reaction [Acetylcholine results in increased activity of [CHRNA4 protein binds to CHRNA4 protein binds to CHRNA4 protein binds to CHRNB2 protein binds to CHRNB2 protein]] (PMID 39800138)
- clothianidin results in increased activity of [CHRNA4 protein binds to CHRNA4 protein binds to CHRNA4 protein binds to CHRNB2 protein binds to CHRNB2 protein] (PMID 39800138)
- clothianidin results in increased activity of [CHRNA4 protein binds to CHRNA4 protein binds to CHRNB2 protein mutant form binds to CHRNB2 protein mutant form binds to CHRNB2 protein mutant form] (PMID 39800138)
- clothianidin results in increased activity of [CHRNA4 protein binds to CHRNB2 protein] (PMID 39800138)
- clothianidin results in increased activity of [NACHRA8 protein co-treated with CHRNB2 protein] (PMID 25459289)
- clothianidin results in increased activity of [NACHRALPHA1 protein co-treated with CHRNB2 protein] (PMID 16981889, 25459289)
- [enilconazole co-treated with clothianidin] results in increased expression of CYP2B2 mRNA (PMID 33426623)
- [thiacloprid co-treated with clothianidin] results in increased expression of CYP2B2 mRNA (PMID 33426623)
- [enilconazole co-treated with clothianidin] results in increased expression of CYP3A23-3A1 mRNA (PMID 33426623)
- [thiacloprid co-treated with clothianidin] results in increased expression of CYP3A23-3A1 mRNA (PMID 33426623)
- [enilconazole co-treated with clothianidin] results in decreased expression of CYP7A1 mRNA (PMID 33426623)
- [thiacloprid co-treated with clothianidin] results in decreased expression of CYP7A1 mRNA (PMID 33426623)
- [enilconazole co-treated with clothianidin] results in decreased expression of ELN mRNA (PMID 33426623)
- [thiacloprid co-treated with clothianidin] results in decreased expression of ELN mRNA (PMID 33426623)
- [enilconazole co-treated with clothianidin] results in decreased expression of KY mRNA (PMID 33426623)
- [thiacloprid co-treated with clothianidin] results in decreased expression of KY mRNA (PMID 33426623)
- [enilconazole co-treated with clothianidin] results in decreased expression of MEGF11 mRNA (PMID 33426623)
- [thiacloprid co-treated with clothianidin] results in decreased expression of MEGF11 mRNA (PMID 33426623)
- [enilconazole co-treated with clothianidin] results in increased expression of MME mRNA (PMID 33426623)
- [thiacloprid co-treated with clothianidin] results in increased expression of MME mRNA (PMID 33426623)
- [enilconazole co-treated with clothianidin] results in decreased expression of SLC6A1 mRNA (PMID 33426623)
- [thiacloprid co-treated with clothianidin] results in decreased expression of SLC6A1 mRNA (PMID 33426623)

Effects on cell and tissue processes:
- Atropine inhibits the reaction [clothianidin results in increased positive regulation of dopamine secretion], in Corpus Striatum (PMID 31479693)
- clothianidin results in increased positive regulation of dopamine secretion, in Corpus Striatum (PMID 31479693)
- Nicotinic Antagonists inhibits the reaction [clothianidin results in increased positive regulation of dopamine secretion], in Corpus Striatum (PMID 31479693)
- N-n-decylnicotinium inhibits the reaction [clothianidin results in increased positive regulation of dopamine secretion], in Corpus Striatum (PMID 31479693)
